MMP15 (matrix metallopeptidase 15 (membrane-inserted))
Signalling relations curated in SPIKE. Organism: Homo sapiens.

Member of: MMPs (family)
Upstream: GNRHR activates (+) MMP15 [Lamari 2006, PMID 17201186]